Relations of Homo sapiens TNFRSF10A-DT in Comparative Toxicogenomics Database, through Pathway Commons

TNFRSF10A-DT is affected by bisphenol A [PMID 31601247]; fulvestrant [PMID 31601247].